EC 1.1.99.29: pyranose dehydrogenase (acceptor) (BRENDA) (part 3 of 5)
Reaction: a pyranose + acceptor = a pyranos-2-ulose (or a pyranos-3-ulose or a pyranos-2,3-diulose) + reduced acceptor
Specific activity in Leucoagaricus meleagris: 14.7 µmol/min/mg (pH 4.5, 25°C, D-glucose and 1,4-benzoquinone as substrates) [Volc 2002]; 14.1 µmol/min/mg (substrate: D-sorbose, ferricenium ion as electron acceptor) [Peterbauer 2009]; 14.9 µmol/min/mg (substrate: D-fructose, ferricenium ion as electron acceptor) [Peterbauer 2009]; 19.2 µmol/min/mg (substrate: D-talose, ferricenium ion as electron acceptor) [Peterbauer 2009]; 21.3 µmol/min/mg (substrate: maltotriose, ferricenium ion as electron acceptor) [Peterbauer 2009]; 26.4 µmol/min/mg (substrate: D-mannose, ferricenium ion as electron acceptor) [Peterbauer 2009]; 28.2 µmol/min/mg (substrate: D-ribose, ferricenium ion as electron acceptor) [Peterbauer 2009]; 33.5 µmol/min/mg (substrate: L-arabinose, ferricenium ion as electron acceptor) [Peterbauer 2009]; 34.5 µmol/min/mg (substrate: cellobiose ferricenium ion as electron acceptor) [Peterbauer 2009]; 35.6 µmol/min/mg (substrate: lactose, ferricenium ion as electron acceptor) [Peterbauer 2009]; 38.9 µmol/min/mg (substrate: D-maltose, ferricenium ion as electron acceptor) [Peterbauer 2009]; 39.1 µmol/min/mg (substrate: D-xylose, ferricenium ion as electron acceptor) [Peterbauer 2009]; 41.4 µmol/min/mg (substrate: D-glucose, ferricenium ion as electron acceptor) [Peterbauer 2009]; 43.7 µmol/min/mg (substrate: D-galactose, ferricenium ion as electron acceptor) [Peterbauer 2009]; 45.4 µmol/min/mg (substrate: xylobiose, ferricenium ion as electron acceptor) [Peterbauer 2009]; the recombinant enzyme from Aspergillus nidulans crude extract shows a specific activity of 13.5 units/mg using D-glucose as substrate, at 30°C in phosphate buffer, pH 7.5. The recombinant 4.1fold purified enzyme from Aspergillus nidulans shows a specific activity of 55.9 units/mg using D-glucose as substrate, at 30°C in phosphate buffer, pH 7.5 [Pisanelli 2010]; 11.5 µmol/min/mg (culture supernatant, at pH 8.5 and 30°C) [Sygmund 2012]; 21.9 µmol/min/mg (after 1.9fold purification, at pH 8.5 and 30°C) [Sygmund 2012]
Function in Leucoagaricus meleagris: evolution (production of PDH is limited to the family of Agaricaceae) [Peterbauer 2020]
Expression in Leucoagaricus meleagris: up-regulated (generally low and probably constitutive transcription level and a moderate increase in transcription rate upon carbon depletion. pdh1 shows a significantly higher transcription rate compared to pdh2 and pdh3, and stress-related induction upon oxygen deprivation) [Peterbauer 2020]
Localisation in Leucoagaricus meleagris: extracellular [Kittl 2008, Tasca 2007, Sygmund 2008, Peterbauer 2010, Yakovleva 2012, Yakovleva 2015]
Source tissue in Leucoagaricus meleagris: mycelium [Volc 2002]
Post-translational modification in Leucoagaricus meleagris: glycoprotein (carbohydrate content of 7%) [Sygmund 2008]; glycoprotein [Peterbauer 2009, Peterbauer 2010, Yakovleva 2012, Graf 2013, Yakovleva 2013, Graf 2017, Krondorfer 2014a, Gonaus 2017, Yakovleva 2015, Krondorfer 2014b]; glycoprotein (the recombinant protein contains approximately 7% N-linked carbohydrate moiety) [Pisanelli 2010]; glycoprotein (the level of glycosylation of recombinant enzyme is approximately 30%) [Sygmund 2012]; glycoprotein (approximately 30% degree of glycosylation) [Graf 2015]; glycoprotein (secretory glycosylated) [Peterbauer 2020]
Variants in Leucoagaricus meleagris: H103Y (the mutant is still able to bind FAD (non-covalently) and perform catalysis but steady-state kinetic parameters for several substrates are negatively affected) [Krondorfer 2014a]; N175Q (N-glycosylation site knock out mutant with reduced activity compares to the wild type enzyme) [Gonaus 2017]; N175Q/N252Q (N-glycosylation site knock out mutant with reduced activity compares to the wild type enzyme) [Gonaus 2017]; N252Q (N-glycosylation site knock out mutant with reduced activity compares to the wild type enzyme) [Gonaus 2017]; N75G (N-glycosylation site knock out mutant with reduced activity compares to the wild type enzyme) [Gonaus 2017]; N75G/N175Q/N252Q (N-glycosylation site knock out mutant with reduced activity compares to the wild type enzyme) [Gonaus 2017]; N75G/N252Q (N-glycosylation site knock out mutant with reduced activity compares to the wild type enzyme) [Gonaus 2017]; H103A (the mutant shows a reduction in catalytic efficiency for glucose by a factor of 10 compared to the wild type enzyme) [Graf 2015]; H512A (the mutant shows a reduction in catalytic efficiency for glucose by a factor of 100000 compared to the wild type enzyme) [Graf 2015]; H556A (the mutant shows a reduction in catalytic efficiency for glucose by a factor of 100 compared to the wild type enzyme) [Graf 2015]; H556N (the mutant shows a reduction in catalytic efficiency for glucose by a factor of 1000 compared to the wild type enzyme) [Graf 2015]; Q392A (the mutant shows a reduction in catalytic efficiency for glucose by a factor of 10 compared to the wild type enzyme) [Graf 2015]; V511F (the mutant shows a reduction in catalytic efficiency for glucose by a factor of 100 compared to the wild type enzyme) [Graf 2015]; V511W (the mutant shows a reduction in catalytic efficiency for glucose by a factor of 10 compared to the wild type enzyme) [Graf 2015]; Y510A (the mutant shows a reduction in catalytic efficiency for glucose by a factor of 100 compared to the wild type enzyme) [Graf 2015]; H103Y (the mutant reveals a 5fold increase of the oxygen reactivity compared to the wild type enzyme) [Krondorfer 2014b]
Subunits in Leucoagaricus meleagris: monomer (gel filtration) [Sygmund 2008]; monomer [Peterbauer 2009, Peterbauer 2020]; monomer (1 * 75000) [Peterbauer 2010]; x * 61967, calculated from amino acid sequence [Sygmund 2012]; x * 64000, deglycosylated protein, SDS-PAGE [Sygmund 2012]; x * 93000, recombinant enzyme, SDS-PAGE [Sygmund 2012]; x * 95000-100000, recombinant enzyme, SDS-PAGE [Yakovleva 2013]; x * 65000, SDS-PAGE [Graf 2017]; monomer (1 * 75000, SDS-PAGE) [Krondorfer 2014a]; x * 70000, SDS-PAGE [Gonaus 2017]; x * 90000, SDS-PAGE [Graf 2015, Krondorfer 2014b]
Molecular weight in Leucoagaricus meleagris: 46000 Da (SDS-PAGE, PDHf, second band) [Sygmund 2008]; 66500 Da (SDS-PAGE, gel filtration, MALDI MS) [Sygmund 2008]; 67000 Da (SDS-PAGE) [Pisanelli 2010]; 75000 Da (1 * 75000) [Peterbauer 2010]; 61967 Da (x * 61967, calculated from amino acid sequence) [Sygmund 2012]; 64000 Da (x * 64000, deglycosylated protein, SDS-PAGE) [Sygmund 2012]; 93000 Da (x * 93000, recombinant enzyme, SDS-PAGE) [Sygmund 2012]; 65000 Da (x * 65000, SDS-PAGE) [Graf 2017]; 75000 Da (1 * 75000, SDS-PAGE) [Krondorfer 2014a]; 70000 Da (x * 70000, SDS-PAGE) [Gonaus 2017]; 90000 Da (x * 90000, SDS-PAGE) [Graf 2015, Krondorfer 2014b]
pH optimum in Leucoagaricus meleagris: 4.5 (assay at) [Volc 2002]; 9 (in 0.1 M ethanolamine buffer, applied potential + 300 mV vs. Ag-AgCl, 1 mM D-glucose, flow rate 1.0 mL/min) [Tasca 2007]; 2 (for glucose and 1,4-benzoquinone as substrates) [Sygmund 2008]; 9 (Fe3+ as electron acceptor, with bisTris propane buffer) [Sygmund 2008]; 2 (using 1,4-benzoquinone as electron acceptor) [Pisanelli 2010]; 5 (using 2-chloro-1,4-benzoquinone as electron acceptor) [Pisanelli 2010]; 8.5 (using ferrocenium ion as electron acceptor) [Pisanelli 2010]; 9 [Graf 2017, Krondorfer 2014a]
pH range in Leucoagaricus meleagris: 7-8 (in PBS, applied potential + 300 mV vs. Ag-AgCl, 1 mM glucose, flow rate 1.0 ml/min) [Tasca 2007]; 7-10.5 (depending on the buffer, highest biosensor response in 0.1 M ethanolamine buffer, applied potential + 300 mV vs. Ag-AgCl, 1 mM glucose, flow rate 1.0 ml/min) [Tasca 2007]; 8-9 (in Tris, applied potential + 300 mV vs. Ag-AgCl, 1 mM glucose, flow rate 1.0 ml/min) [Tasca 2007]; 2-10 (depending on the electron acceptor and with d-glucose as electron donor, has 2 pH optima for some substrates) [Sygmund 2008]
Temperature optimum in Leucoagaricus meleagris: 25 °C (assay at) [Volc 2002]; 63 °C [Sygmund 2008]; 50 °C [Graf 2017]; 52 °C [Graf 2017]
pI in Leucoagaricus meleagris: 4.2 (isoelectric focusing, 4 isoforms) [Sygmund 2008]; 4.25 (isoelectric focusing, 4 isoforms) [Sygmund 2008]; 4.35 (isoelectric focusing, 4 isoforms) [Sygmund 2008]; 4.45 (isoelectric focusing, 4 isoforms) [Sygmund 2008]; 4.2-4.7 (isoelectric focusing) [Pisanelli 2010]
pH stability in Leucoagaricus meleagris: 7 (80% maximum stability at pH 7) [Sygmund 2008]
Thermal stability in Leucoagaricus meleagris: 50 °C (50% activity loss after incubation at 50°C for 50 h) [Sygmund 2008]; 66-73 °C (isoform PDH1 shows its highest thermal stability between pH values 5.0 and 6.0, with maximum melting temperature at 73.5°C and pH 5.0) [Graf 2017]; 66-73 °C (isoform PDH2 shows a significantly reduced thermostability over the whole pH range with a maximum melting temperature of 66.5°C at pH 6.0) [Graf 2017]; 66-73 °C (isoform PDH3 shows its highest thermal stability between pH values 5.0 and 6.0, with maximum melting temperature at 73°C and pH 6.0) [Graf 2017]
Storage in Leucoagaricus meleagris: 20°C, at least 14 days, stable [Volc 2002]; stable for 3 months at 4°C, in sodium phosphate buffer pH 7.0 [Sygmund 2008]
Crystal structure in Leucoagaricus meleagris: microseeding, using 50 mM KH2PO4, 5% (v/v) 2-methyl-2,4-pentanediol, and 20% (w/v) polyethylene glycol 8000 [Tan 2013]
Cloning in Leucoagaricus meleagris: expression in Escherichia coli for sequencing [Kittl 2008]; expressed in Aspergillus nidulans and Aspergillus niger [Pisanelli 2010]; expressed in Pichia pastoris strain CBS 7435 [Sygmund 2012]; expressed in Pichia pastoris [Yakovleva 2012, Tan 2013, Yakovleva 2013, Yakovleva 2015]; expressed in Pichia pastoris strain X33 [Graf 2017]; expressed in Pichia pastoris X33 cells [Gonaus 2017]; expressed in Pichia pastoris cells [Graf 2015]; expressed in Saccharomyces cerevisiae and Pichia pastoris strain X33 [Krondorfer 2014b]
Purification in Leucoagaricus meleagris: 65fold [Volc 2002]; using ammonium sulfate fractionation, ion-exchange and hydrophobic interaction chromatography [Kittl 2008, Tasca 2007]; using DEAE-Sephacel anion exchange chromatography and FPLC on phenyl-superose HR 10/10, Mono Q HR 5/5 and superose 12 HR 30/10 chromatography [Sygmund 2008]; EMD DEAE 650 S column chromatography and Source 15 PHE column chromatography [Pisanelli 2010]; DEAE Sepharose column chromatography and phenyl Sepharose column chromatography [Sygmund 2012]; hydrophobic interaction chromatography and anion exchange chromatography [Tan 2013]; ammonium sulfate precipitation, Ni2+-charged chelating Sepharose column chromatography, and DEAE Sepharose column chromatography [Graf 2017]; anion exchange column chromatography and Superdex 75 gel filtration [Gonaus 2017]; cross-flow filtration, hydrophobic interaction and immobilized metal affinity chromatography [Graf 2015]; ammonium sulfate precipitation, DEAE-Sepharose column chromatography, and Superose12 gel filtration [Yakovleva 2015]; phenyl Sepharose column chromatography, DEAE Sepharose column chromatography, and gel filtration [Krondorfer 2014b]
Application in Leucoagaricus meleagris: synthesis (PDH catalysis with 1,4-benzoquinone as an oxidant provides biocatalytic sugar chemistry with a new convenient tool for high yield production of 3-keto-oligosaccharides and 3-keto-glycosides) [Volc 2002]; molecular biology (gene expression analysis using PCR, pdh1 expression is upregulated upon exhaustion of the carbon source and appears to be additionally regulated under conditions of oxygen limitation, PDH production is highest on cellobiose and very low on fructose) [Kittl 2008]; molecular biology (gene expression analysis using PCR, pdh2 is constitutively expressed, PDH production is highest on cellobiose and very low on fructose) [Kittl 2008]; molecular biology (gene expression analysis using PCR, pdh3 is constitutively expressed, PDH production is highest on cellobiose and very low on fructose) [Kittl 2008]; biotechnology (PDH is an alternative to pyranose oxidase for applications in biotechnology or biofuel cells, electrical wiring of the enzyme bound to graphite rod electrodes is studied) [Tasca 2007]; degradation (lignocellulose degradation) [Sygmund 2008]; biotechnology (PDH can be very efficiently wired with osmium polymers having EĀ°' values close to that of PDH) [Zafar 2010]; analysis (pyranose dehydrogenase is a promising candidate for enzymatic sensors of various sugars) [Peterbauer 2020]; biofuel production (pyranose dehydrogenase is a promising candidate for the anodic reaction in enzymatic biofuel cells powered by carbohydrate mixtures) [Peterbauer 2020]; synthesis (pyranose dehydrogenase is a promising candidate for the production of di- and tri-carbonyl sugar derivatives as chiral intermediates for the synthesis of rare sugars, novel drugs and fine chemicals) [Peterbauer 2020]
Names used in Leucoagaricus meleagris: pyranose dehydrogenase [Sedmera 2006, Kittl 2008, Tasca 2007, Sygmund 2008, Peterbauer 2009, Sygmund 2012]; PDH (pdh1, pdh2 and pdh3, gene names) [Kittl 2008]; pyranose:acceptor oxidoreductase [Kittl 2008, Tasca 2007, Sygmund 2008, Peterbauer 2009, Pisanelli 2010, Peterbauer 2010]; PDH AM [Tasca 2007]; PDH [Sygmund 2008, Pisanelli 2010, Zafar 2010, Peterbauer 2010, Yakovleva 2012, Graf 2013, Tan 2013, Yakovleva 2013, Krondorfer 2014a, Cruys-Bagger 2014, Graf 2015, Yakovleva 2015, Graf 2014, Krondorfer 2014b, Peterbauer 2020]; PDH1 [Sygmund 2012, Gonaus 2017]; pyranose/acceptor oxidoreductase [Sygmund 2012]; PDH1 (isoform) [Graf 2017]; PDH2 (isoform) [Graf 2017]; PDH3 (isoform) [Graf 2017]; pyranose dehydrogenase 1 [Gonaus 2017, Peterbauer 2020]; pyranose dehydrogenase 2 [Peterbauer 2020]; pyranose dehydrogenase 3 [Peterbauer 2020]

Protein in Agaricus bisporus: hybrid strain U3 [Volc 1997]; studied in [Volc 1998, Volc 2000]; pdh1 (Q3L1D1) [Peterbauer 2009, Gonaus 2016, Peterbauer 2020, Karppi 2020]
Reaction and mechanism in Agaricus bisporus: a pyranoside + acceptor = a pyranosid-3-ulose (or a pyranosid-3,4-diulose) + reduced acceptor (requires FAD, a number of aldoses and ketoses in pyranose form, as well as glycosides, gluco-oligosaccharides, sucrose and lactose can act as donor, 1,4-benzoquinone or ferricenium ion (ferrocene oxidized by removal of one electron) can serve as acceptor, unlike EC 1.1.3.10, pyranose oxidase, this fungal enzyme does not interact with O2 and exhibits extremely broad substrate tolerance with variable regioselectivity (C-3, C-2 or C3 + C-2 or C-3 + C-4) for (di)oxidation of different sugars, D-glucose is exclusively or preferentially oxidized at C-3 (depending on the enzyme source), but can also be oxidized at C-2 + C-3, the enzyme also acts on 1-4-alpha- and 1-4-beta-gluco-oligosaccharides, non-reducing gluco-oligosaccharides and L-arabinose, which are not substrates of EC 1.1.3.10, sugars are oxidized in their pyranose but not in their furanose form) [Volc 1997]
Natural substrates and products in Agaricus bisporus: oxidative carbohydrate metabolism, pyranose 2-dehydrogenase may play an important role in fungal lignocellulose decomposition by interconnecting ligninolysis with degradation of cell wall polysaccharide components [Volc 1997]
Substrates and products in Agaricus bisporus: a pyranoside + acceptor -> a 3-dehydropyranoside (or 3,4-didehydropyranoside) + reduced acceptor [Volc 1997, Volc 1998, Volc 2000]; aldopyranose + 1,4-benzoquinone -> 2-aldoketose + hydroquinone (more active as electron acceptor than 2,6-dichlorophenolindophenol or ferricyanide, less active than 3,5-di-tert-butyl-1,2-benzoquinone, several oligosaccharides and glycopyranosides are converted to the corresponding 2-aldoketoses/aldosuloses) [Volc 1997]; aldopyranose + 2,6-dichlorophenolindophenol -> 2-aldoketose + reduced 2,6-dichlorophenolindophenol (65.9% of the activity with 1,4-benzoquinone as electron acceptor, several oligosaccharides and glycopyranosides are converted to the corresponding 2-aldoketoses/aldosuloses) [Volc 1997]; aldopyranose + 3,5-di-tert-butyl-1,2-benzoquinone -> 2-aldoketose + reduced 3,5-di-tert-butyl-1,2-benzoquinone (4.3fold higher activity than with 1,4-benzoquinone as electron acceptor, several oligosaccharides and glycopyranosides are converted to the corresponding 2-aldoketoses/aldosuloses) [Volc 1997]; aldopyranose + ferricyanide -> 2-aldoketose + ferrocyanide (10.4% of the activity with 1,4-benzoquinone as electron acceptor, several oligosaccharides and glycopyranosides are converted to the corresponding 2-aldoketoses/aldosuloses) [Volc 1997]; aldopyranose + quinone -> 2-aldoketose + hydroquinone (C-2 specific sugar oxidoreductase, highly nonspecific, several oligosaccharides and glycopyranosides are converted to the corresponding 2-aldoketoses/aldosuloses) [Volc 1997]; cellobiose + 1,4-benzoquinone -> ? (94% of the activity with D-glucose) [Volc 1997]; cellotriose + 1,4-benzoquinone -> ? (56% of the activity with D-glucose) [Volc 1997]; D-allose + 1,4-benzoquinone -> 2-dehydro-D-allose + hydroquinone (30% of the activity with D-glucose) [Volc 1997]; D-arabino-2-hexosulose + 1,4-benzoquinone -> ? (59% of the activity with D-glucose) [Volc 1997]; D-arabinose + 1,4-benzoquinone -> 2-dehydro-D-arabinose + hydroquinone (18% of the activity with D-glucose) [Volc 1997]; D-galactose + 1,4-benzoquinone -> 2-dehydro-D-galactose + hydroquinone (88% of the activity with D-glucose) [Volc 1997]; D-glucono-1,5-lactone + 1,4-benzoquinone -> ? (118% of the activity with D-glucose) [Volc 1997]; D-glucose + 1,4-benzoquinone -> 2-dehydro-D-glucose + hydroquinone (product: D-arabino-2-hexosulose, 2-ketoglucose) [Volc 1997]; D-ribose + 1,4-benzoquinone -> 2-dehydro-D-ribose + hydroquinone (34% of the activity with D-glucose) [Volc 1997]
Substrates and products in Agaricus bisporus: D-xylose + 1,4-benzoquinone -> 2-dehydro-D-xylose + hydroquinone (116% of the activity with D-glucose) [Volc 1997]; L-arabinose + 1,4-benzoquinone -> 2-dehydro-L-arabinose + hydroquinone (113% of the activity with D-glucose) [Volc 1997]; L-glucose + 1,4-benzoquinone -> 2-dehydro-L-glucose + hydroquinone (61% of the activity with D-glucose) [Volc 1997]; L-sorbose + 1,4-benzoquinone -> 2-dehydro-L-sorbose + hydroquinone (10% of the activity with D-glucose) [Volc 1997]; lactose + 1,4-benzoquinone -> ? (21% of the activity with D-glucose) [Volc 1997]; maltose + 1,4-benzoquinone -> ? (93% of the activity with D-glucose) [Volc 1997]; maltotriose + 1,4-benzoquinone -> ? (70% of the activity with D-glucose) [Volc 1997]; methyl-alpha-D-galactopyranoside + 1,4-benzoquinone -> methyl-alpha-3-dehydro-D-galactopyranoside + hydroquinone (23% of the activity with D-glucose) [Volc 1997]; methyl-alpha-D-glucopyranoside + 1,4-benzoquinone -> methyl-alpha-3-dehydro-D-glucopyranoside + hydroquinone (117% of the activity with D-glucose) [Volc 1997]; methyl-beta-D-glucopyranoside + 1,4-benzoquinone -> methyl-beta-3-dehydro-D-glucopyranoside + hydroquinone (69% of the activity with D-glucose) [Volc 1997]; enzyme is incapable of reducing O2 to H2O2, not: cytochrome c, NAD(P)+, nitroblue tetrazolium, low or no activity with D-altrose, D-fructose, D-lyxose, D-mannose, D-arabinitol, D-glucitol, D-mannitol or erythritol [Volc 1997]; pyranose + acceptor -> 2-dehydropyranose (or 3-dehydropyranose or 2,3-didehydropyranose) + reduced acceptor [Volc 1997, Volc 1998, Volc 2000]; sucrose + 1,4-benzoquinone -> ? (63% of the activity with D-glucose) [Volc 1997]; trehalose + 1,4-benzoquinone -> ? (54% of the activity with D-glucose) [Volc 1997]; D-galactose + 1,4-benzoquinone -> 2-dehydro-D-galactose + hydroquinone (PDH oxidizes D-galactose exclusively at C-2 to produce D-lyxo-hexos-2-ulose; product: 2-keto-D-galactose) [Volc 1998]; D-glucose + 1,4-benzoquinone -> 3-dehydro-D-glucose + hydroquinone (PDH catalyzes the C-2 and C-3 oxidation of D-glucose, quinone-dependent; product: or 2-dehydro-D-glucose or 2,3-didehydro-D-glucose, products are 2-keto-D-glucose and, preferentially, 3-keto-D-glucose, both are subsequently oxidized by PDH to 2,3-diketo-D-glucose) [Volc 1998]; with 1,4-benzoquinone as electron acceptor, PDH catalyzes the oxidation of numerous monosaccharides and oligosaccharides [Volc 1998]; D-galactose + 1,4-benzoquinone -> 2-dehydro-D-galactose + hydroquinone (quinone-dependent PDH oxidizes D-galactose exclusively at C-2) [Volc 2000]
Substrates and products in Agaricus bisporus: D-glucose + 1,4-benzoquinone -> 3-dehydro-D-glucose + hydroquinone (quinone-dependent PDH catalyzes C-2 or, preferentially, C-3 dehydrogenation of D-glucose; product: or 2-dehydro-D-glucose or 2,3-didehydro-D-glucose) [Volc 2000]; D-xylose + 1,4-benzoquinone -> 2-dehydro-D-xylose + hydroquinone (quinone-dependent PDH oxidizes D-xylose at C-2 to 2-keto-D-xylose and successively at C-3 to 2,3-diketo-D-xylose; product: or 2,3-didehydro-D-xylose) [Volc 2000]; a pyranoside + acceptor -> 3,4-didehydropyranoside + reduced acceptor [Peterbauer 2009]; a pyranoside + acceptor -> a 3-dehydropyranoside + reduced acceptor [Peterbauer 2009]; D-xylose + 2 1,4-benzoquinone -> 2,3-didehydro-D-xylose + 2 hydroquinone [Peterbauer 2009]; pyranose + acceptor -> 2,3-didehydropyranose + reduced acceptor [Peterbauer 2009]; pyranose + acceptor -> 2-dehydropyranose + reduced acceptor [Peterbauer 2009]; pyranose + acceptor -> 3-dehydropyranose + reduced acceptor [Peterbauer 2009]; cellobiose + ferrocenium ion -> 2-dehydro-cellobiose + ferrocene [Gonaus 2016]; D-galactose + ferrocenium ion -> 2-dehydro-D-galactose + ferrocene [Gonaus 2016]; D-glucose + 1,4-benzoquinone -> 2-dehydro-D-glucose + hydroquinone [Gonaus 2016]; D-glucose + 2,2'-azino-bis(3-ethylbenzothiazoline-6-sulfonic acid) -> 2-dehydro-D-glucose + reduced 2,2'-azino-bis(3-ethylbenzothiazoline-6-sulfonic acid) [Gonaus 2016]; D-glucose + 2,6-dichlorophenolindophenol -> 2-dehydro-D-glucose + reduced 2,6-dichlorophenolindophenol [Gonaus 2016]; D-glucose + ferrocenium ion -> 2-dehydro-D-glucose + ferrocene (ferrocenium ion is the preferred electron acceptor) [Gonaus 2016]; D-mannose + ferrocenium ion -> 2-dehydro-D-mannose + ferrocene [Gonaus 2016]; D-xylose + ferrocenium ion -> 2-dehydro-D-xylose + ferrocene [Gonaus 2016]; L-arabinose + ferrocenium ion -> 2-dehydro-L-arabinose + ferrocene [Gonaus 2016]; lactose + ferrocenium ion -> 2-dehydro-lactose + ferrocene [Gonaus 2016]; maltose + ferrocenium ion -> 2-dehydro-maltose + ferrocene [Gonaus 2016]; raffinose + ferrocenium ion -> ? [Gonaus 2016]; xylooligosaccharide + acceptor -> ? [Karppi 2020]; xylooligosaccharide + acceptor -> ? (activity of the PDH1 enzyme from Agaricus bisporus toward the tested xylooligosaccharides is higher than that measured for the PDH1 enzyme from Leucoagaricus meleagris. Activity values decrease with increasing length of the xylooligosaccharide and when using acidic rather than neutral substrates. The enzyme from Agaricus bisporus (AbPDH1) fully oxidizes all linear xylooligosaccharides, and 60-100% of all substituted xylooligosaccharides, after 24 h under the tested reaction conditions. Oxidation is restricted to the reducing and non-reducing xylopyranosyl residues) [Karppi 2020]
Cofactors in Agaricus bisporus: flavin (contains a flavin prosthetic group) [Volc 1997]; flavin (flavoprotein) [Volc 1998]; FAD [Peterbauer 2009]; FAD (flavoprotein) [Peterbauer 2020]
Activators (+) in Agaricus bisporus: acetate (50 mM: activates, 100 mM: 100% increase in activity at pH 4) [Volc 1997]
Inhibitors (-) in Agaricus bisporus: Ag+ (10 mM, 100% inhibition) [Volc 1997]; CN- (10 mM, 83% inhibition) [Volc 1997]; Cu2+ (10 mM, 90% inhibition) [Volc 1997]; HgCl2 (10 mM, 100% inhibition) [Volc 1997]; not inhibited by Ca2+, Co2+, Fe2+, Fe3+, Mg2+, Mn2+, NH4+, Zn2+, F-, EDTA, NaN3, dithiothreitol, phenanthroline and H2O2, each at 10 mM [Volc 1997]
KM in Agaricus bisporus: 0.06 mM for 2,6-dichlorophenolindophenol (with D-glucose as cosubstrate, in 100 mM sodium acetate pH 4.0, at 30°C) [Gonaus 2016]; 0.079 mM for 2,2'-azino-bis(3-ethylbenzothiazoline-6-sulfonic acid) (with D-glucose as cosubstrate, in 100 mM sodium phosphate pH 7.5, at 30°C) [Gonaus 2016]; 0.17 mM for ferrocenium ion (with D-glucose as cosubstrate, in 100 mM sodium acetate pH 4.0, at 30°C) [Gonaus 2016]; 0.566 mM for 1,4-benzoquinone (with D-glucose as cosubstrate, in 100 mM sodium acetate pH 4.0, at 30°C) [Gonaus 2016]; 1.33 mM for L-arabinose (with ferrocenium ion as electron acceptor, in 100 mM sodium phosphate pH 7.5, at 30°C) [Gonaus 2016]; 1.54 mM for D-glucose (with ferrocenium ion as electron acceptor, in 100 mM sodium phosphate pH 7.5, at 30°C) [Gonaus 2016]; 2.16 mM for maltose (with ferrocenium ion as electron acceptor, in 100 mM sodium phosphate pH 7.5, at 30°C) [Gonaus 2016]; 2.45 mM for cellobiose (with ferrocenium ion as electron acceptor, in 100 mM sodium phosphate pH 7.5, at 30°C) [Gonaus 2016]; 4.19 mM for D-galactose (with ferrocenium ion as electron acceptor, in 100 mM sodium phosphate pH 7.5, at 30°C) [Gonaus 2016]; 4.75 mM for D-xylose (with ferrocenium ion as electron acceptor, in 100 mM sodium phosphate pH 7.5, at 30°C) [Gonaus 2016]; 10.79 mM for raffinose (with ferrocenium ion as electron acceptor, in 100 mM sodium phosphate pH 7.5, at 30°C) [Gonaus 2016]; 40.51 mM for lactose (with ferrocenium ion as electron acceptor, in 100 mM sodium phosphate pH 7.5, at 30°C) [Gonaus 2016]; 109.1 mM for D-mannose (with ferrocenium ion as electron acceptor, in 100 mM sodium phosphate pH 7.5, at 30°C) [Gonaus 2016]
kcat in Agaricus bisporus: 13.31 s-1 for D-mannose (with ferrocenium ion as electron acceptor, in 100 mM sodium phosphate pH 7.5, at 30°C) [Gonaus 2016]; 15.95 s-1 for lactose (with ferrocenium ion as electron acceptor, in 100 mM sodium phosphate pH 7.5, at 30°C) [Gonaus 2016]; 19.61 s-1 for raffinose (with ferrocenium ion as electron acceptor, in 100 mM sodium phosphate pH 7.5, at 30°C) [Gonaus 2016]; 25.63 s-1 for cellobiose (with ferrocenium ion as electron acceptor, in 100 mM sodium phosphate pH 7.5, at 30°C) [Gonaus 2016]; 27.26 s-1 for maltose (with ferrocenium ion as electron acceptor, in 100 mM sodium phosphate pH 7.5, at 30°C) [Gonaus 2016]; 28.7 s-1 for D-galactose (with ferrocenium ion as electron acceptor, in 100 mM sodium phosphate pH 7.5, at 30°C) [Gonaus 2016]; 29.6 s-1 for L-arabinose (with ferrocenium ion as electron acceptor, in 100 mM sodium phosphate pH 7.5, at 30°C) [Gonaus 2016]; 33.7 s-1 for D-glucose (with ferrocenium ion as electron acceptor, in 100 mM sodium phosphate pH 7.5, at 30°C) [Gonaus 2016]; 36.9 s-1 for D-xylose (with ferrocenium ion as electron acceptor, in 100 mM sodium phosphate pH 7.5, at 30°C) [Gonaus 2016]; 44.2 s-1 for 1,4-benzoquinone (with D-glucose as cosubstrate, in 100 mM sodium acetate pH 4.0, at 30°C) [Gonaus 2016]; 57.6 s-1 for 2,6-dichlorophenolindophenol (with D-glucose as cosubstrate, in 100 mM sodium acetate pH 4.0, at 30°C) [Gonaus 2016]; 101.2 s-1 for 2,2'-azino-bis(3-ethylbenzothiazoline-6-sulfonic acid) (with D-glucose as cosubstrate, in 100 mM sodium phosphate pH 7.5, at 30°C) [Gonaus 2016]; 111.1 s-1 for ferrocenium ion (with D-glucose as cosubstrate, in 100 mM sodium acetate pH 4.0, at 30°C) [Gonaus 2016]
kcat/KM in Agaricus bisporus: 0.1 mM-1 s-1 for D-mannose (with ferrocenium ion as electron acceptor, in 100 mM sodium phosphate pH 7.5, at 30°C) [Gonaus 2016]; 0.4 mM-1 s-1 for lactose (with ferrocenium ion as electron acceptor, in 100 mM sodium phosphate pH 7.5, at 30°C) [Gonaus 2016]; 1.8 mM-1 s-1 for raffinose (with ferrocenium ion as electron acceptor, in 100 mM sodium phosphate pH 7.5, at 30°C) [Gonaus 2016]; 6.9 mM-1 s-1 for D-galactose (with ferrocenium ion as electron acceptor, in 100 mM sodium phosphate pH 7.5, at 30°C) [Gonaus 2016]; 7.8 mM-1 s-1 for D-xylose (with ferrocenium ion as electron acceptor, in 100 mM sodium phosphate pH 7.5, at 30°C) [Gonaus 2016]; 10 mM-1 s-1 for cellobiose (with ferrocenium ion as electron acceptor, in 100 mM sodium phosphate pH 7.5, at 30°C) [Gonaus 2016]; 13 mM-1 s-1 for maltose (with ferrocenium ion as electron acceptor, in 100 mM sodium phosphate pH 7.5, at 30°C) [Gonaus 2016]; 22 mM-1 s-1 for D-glucose (with ferrocenium ion as electron acceptor, in 100 mM sodium phosphate pH 7.5, at 30°C) [Gonaus 2016]; 22 mM-1 s-1 for L-arabinose (with ferrocenium ion as electron acceptor, in 100 mM sodium phosphate pH 7.5, at 30°C) [Gonaus 2016]; 78 mM-1 s-1 for 1,4-benzoquinone (with D-glucose as cosubstrate, in 100 mM sodium acetate pH 4.0, at 30°C) [Gonaus 2016]; 326 mM-1 s-1 for ferrocenium ion (with D-glucose as cosubstrate, in 100 mM sodium acetate pH 4.0, at 30°C) [Gonaus 2016]; 768 mM-1 s-1 for 2,2'-azino-bis(3-ethylbenzothiazoline-6-sulfonic acid) (with D-glucose as cosubstrate, in 100 mM sodium phosphate pH 7.5, at 30°C) [Gonaus 2016]; 958 mM-1 s-1 for 2,6-dichlorophenolindophenol (with D-glucose as cosubstrate, in 100 mM sodium acetate pH 4.0, at 30°C) [Gonaus 2016]
Specific activity in Agaricus bisporus: 16.4 µmol/min/mg (pH 6.5, 25°C) [Volc 1997]
Function in Agaricus bisporus: evolution (production of PDH is limited to the family of Agaricaceae) [Peterbauer 2020]
Expression in Agaricus bisporus: up-regulated (generally low and probably constitutive transcription level and a moderate increase in transcription rate upon carbon depletion) [Peterbauer 2020]
Localisation in Agaricus bisporus: extracellular (enzyme is actively secreted into the extracellular fluid) [Volc 1997]; intracellular [Volc 2000]
Source tissue in Agaricus bisporus: mycelium (17 days old) [Volc 1997]; mycelium [Volc 1998, Volc 2000, Gonaus 2016]
Post-translational modification in Agaricus bisporus: glycoprotein [Volc 1997, Volc 1998, Peterbauer 2009]; glycoprotein (secretory glycosylated) [Peterbauer 2020]
Subunits in Agaricus bisporus: monomer (1 * 75000, SDS-PAGE) [Volc 1997]; monomer [Peterbauer 2009, Peterbauer 2020]; x * 75000-100000, recombinant enzyme, SDS-PAGE [Gonaus 2016]
Molecular weight in Agaricus bisporus: 75000 Da (1 * 75000, SDS-PAGE) [Volc 1997]; 79000 Da (gel filtration) [Volc 1997]
pH optimum in Agaricus bisporus: 4 (acetate buffer, two pH-optima) [Volc 1997]; 9 (phosphate buffer, two pH-optima) [Volc 1997]; 5.5 (assay at) [Volc 1998]; 6.7 (assay at) [Volc 2000]; 6 [Gonaus 2016]
pH range in Agaricus bisporus: 3-9.5 (activity in the range is higher than 50% of the rate at the acidic optimum at pH 4) [Volc 1997]; 4-8 (more than 70% activity between pH 4.0 and 8.0) [Gonaus 2016]

References:
[Volc 1997] Volc, J.; Kubátová, E.; Wood, D.; Daniel, G. Pyranose 2-dehydrogenase, a novel sugar oxidoreductase from the basidiomycete fungus Agaricus bisporus (1997), Arch. Microbiol., 167, 119-125.
[Volc 1998] Volc, J.; Sedmera, P.; Halada, P.; Pøikyrlová, V.; Daniel, G. C-2 and C-3 oxidation of D-Glc, and C-2 oxidation of D-Gal by pyranose dehydrogenase from Agaricus bisporus (1998), Carbohydr. Res., 310, 151-156.
[Volc 2000] Volc, J.; Sedmera, P.; Halada, P.; Pøikyrlová, V.; Haltrich, D. Double oxidation of D-xylose to D-glycero-pentos-2,3-diulose (2,3-diketo-D-xylose) by pyranose dehydrogenase from the mushroom Agaricus bisporus (2000), Carbohydr. Res., 329, 219-225.
[Volc 2002] Volc, J.; Sedmera, P.; Halada, P.; Daniel, G.; Pøikyrlová, V.; Haltrich, D. C-3 oxidation of non-reducing sugars by a fungal pyranose dehydrogenase: spectral characterization (2002), J. Mol. Catal. B, 17, 91-100.
[Sedmera 2006] Sedmera, P.; Halada, P.; Kubatova, E.; Haltrich, D.; Prikrylova, V.; Volc, J. New biotransformations of some reducing sugars to the corresponding (di)dehydro(glycosyl) aldoses or aldonic acids using fungal pyranose dehydrogenase (2006), J. Mol. Catal. B, 41, 32-42.
[Kittl 2008] Kittl, R.; Sygmund, C.; Halada, P.; Volc, J.; Divne, C.; Haltrich, D.; Peterbauer, C.K. Molecular cloning of three pyranose dehydrogenase-encoding genes from Agaricus meleagris and analysis of their expression by real-time RT-PCR (2008), Curr. Genet., 53, 117-127.
[Tasca 2007] Tasca, F.; Timur, S.; Ludwig, R.; Haltrich, D.; Volc, J.; Antiochia, R.; Gorton, L. Amperometric biosensors for detection of sugars based on the electrical wiring of different pyranose oxidases and pyranose dehydrogenases with osmium redox polymer on graphite electrodes (2007), Electroanalysis, 19, 294-302.
[Sygmund 2008] Sygmund, C.; Kittl, R.; Volc, J.; Halada, P.; Kubatova, E.; Haltrich, D.; Peterbauer, C.K. Characterization of pyranose dehydrogenase from Agaricus meleagris and its application in the C-2 specific conversion of D-galactose (2008), J. Biotechnol., 133, 334-342.
[Peterbauer 2009] Peterbauer, C.; Volc, J. Pyranose dehydrogenases: biochemical features and perspectives of technological applications (2009), Appl. Microbiol. Biotechnol., 146, 491-499.
[Pisanelli 2010] Pisanelli, I.; Kujawa, M.; Gschnitzer, D.; Spadiut, O.; Seiboth, B.; Peterbauer, C. Heterologous expression of an Agaricus meleagris pyranose dehydrogenase-encoding gene in Aspergillus spp. and characterization of the recombinant enzyme (2010), Appl. Microbiol. Biotechnol., 86, 599-606.
[Zafar 2010] Zafar, M.N.; Tasca, F.; Boland, S.; Kujawa, M.; Patel, I.; Peterbauer, C.K.; Leech, D.; Gorton, L. Wiring of pyranose dehydrogenase with osmium polymers of different redox potentials (2010), Bioelectrochemistry, 80, 38-42.
[Peterbauer 2010] Peterbauer, C.; Volc, J. Pyranose dehydrogenases: Biochemical features and perspectives of technological applications (2010), Appl. Microbiol. Biotechnol., 85, 837-848.
[Sygmund 2012] Sygmund, C.; Gutmann, A.; Krondorfer, I.; Kujawa, M.; Glieder, A.; Pscheidt, B.; Haltrich, D.; Peterbauer, C.; Kittl, R. Simple and efficient expression of Agaricus meleagris pyranose dehydrogenase in Pichia pastoris (2012), Appl. Microbiol. Biotechnol., 94, 695-704.
[Yakovleva 2012] Yakovleva, M.; Killyéni, A.; Ortiz, R.; Schulz, C.; MacAodha, D.; Conghaile, P.; Leech, D.; Popescu, I.; Gonaus, C.; Peterbauer, C.; Gorton, L. Recombinant pyranose dehydrogenase - A versatile enzyme possessing both mediated and direct electron transfer (2012), Electrochem. Commun., 24, 120-122.
[Graf 2013] Graf, M.; Bren, U.; Haltrich, D.; Oostenbrink, C. Molecular dynamics simulations give insight into D-glucose dioxidation at C2 and C3 by Agaricus meleagris pyranose dehydrogenase (2013), J. Comput. Aided Mol. Des., 27, 295-304.
[Tan 2013] Tan, T.; Spadiut, O.; Wongnate, T.; Sucharitakul, J.; Krondorfer, I.; Sygmund, C.; Haltrich, D.; Chaiyen, P.; Peterbauer, C.; Divne, C. The 1.6 A crystal structure of pyranose dehydrogenase from Agaricus meleagris rationalizes substrate specificity and reveals a flavin intermediate (2013), PLoS ONE, 8, e53567.
[Yakovleva 2013] Yakovleva, M.E.; Killyeni, A.; Seubert, O.; O Conghaile, P.; Macaodha, D.; Leech, D.; Gonaus, C.; Popescu, I.C.; Peterbauer, C.K.; Kjellstroem, S.; Gorton, L. Further insights into the catalytical properties of deglycosylated pyranose dehydrogenase from Agaricus meleagris recombinantly expressed in Pichia pastoris (2013), Anal. Chem., 85, 9852-9858.
[Graf 2017] Graf, M.M.; Weber, S.; Kracher, D.; Kittl, R.; Sygmund, C.; Ludwig, R.; Peterbauer, C.; Haltrich, D. Characterization of three pyranose dehydrogenase isoforms from the litter-decomposing basidiomycete Leucoagaricus meleagris (syn. Agaricus meleagris) (2017), Appl. Microbiol. Biotechnol., 101, 2879-2891.
[Krondorfer 2014a] Krondorfer, I.; Brugger, D.; Paukner, R.; Scheiblbrandner, S.; Pirker, K.F.; Hofbauer, S.; Furtmueller, P.G.; Obinger, C.; Haltrich, D.; Peterbauer, C.K. Agaricus meleagris pyranose dehydrogenase: influence of covalent FAD linkage on catalysis and stability (2014), Arch. Biochem. Biophys., 558, 111-119.
[Cruys-Bagger 2014] Cruys-Bagger, N.; Badino, S.F.; Tokin, R.; Gontsarik, M.; Fathalinejad, S.; Jensen, K.; Toscano, M.D.; Sorensen, T.H.; Borch, K.; Tatsumi, H.; Vaeljamaee, P.; Westh, P. A pyranose dehydrogenase-based biosensor for kinetic analysis of enzymatic hydrolysis of cellulose by cellulases (2014), Enzyme Microb. Technol., 58-59, 68-74.
[Gonaus 2017] Gonaus, C.; Maresch, D.; Schropp, K.; O Conghaile, P.; Leech, D.; Gorton, L.; Peterbauer, C.K. Analysis of Agaricus meleagris pyranose dehydrogenase N-glycosylation sites and performance of partially non-glycosylated enzymes (2017), Enzyme Microb. Technol., 99, 57-66.
[Graf 2015] Graf, M.M.; Sucharitakul, J.; Bren, U.; Chu, D.B.; Koellensperger, G.; Hann, S.; Furtmueller, P.G.; Obinger, C.; Peterbauer, C.K.; Oostenbrink, C.; Chaiyen, P.; Haltrich, D. Reaction of pyranose dehydrogenase from Agaricus meleagris with its carbohydrate substrates (2015), FEBS J., 282, 4218-4241.
[Yakovleva 2015] Yakovleva, M.E.; Gonaus, C.; Schropp, K.; OConghaile, P.; Leech, D.; Peterbauer, C.K.; Gorton, L. Engineering of pyranose dehydrogenase for application to enzymatic anodes in biofuel cells (2015), Phys. Chem. Chem. Phys., 17, 9074-9081.
[Graf 2014] Graf, M.M.; Zhixiong, L.; Bren, U.; Haltrich, D.; van Gunsteren, W.F.; Oostenbrink, C. Pyranose dehydrogenase ligand promiscuity: a generalized approach to simulate monosaccharide solvation, binding, and product formation (2014), PLoS Comput. Biol., 10, e1003995.
[Krondorfer 2014b] Krondorfer, I.; Lipp, K.; Brugger, D.; Staudigl, P.; Sygmund, C.; Haltrich, D.; Peterbauer, C.K. Engineering of pyranose dehydrogenase for increased oxygen reactivity (2014), PLoS ONE, 9, e91145.
[Gonaus 2016] Gonaus, C.; Kittl, R.; Sygmund, C.; Haltrich, D.; Peterbauer, C. Transcription analysis of pyranose dehydrogenase from the basidiomycete Agaricus bisporus and characterization of the recombinantly expressed enzyme (2016), Protein Expr. Purif., 119, 36-44.
[Peterbauer 2020] Peterbauer, C.K. Pyranose dehydrogenases Rare enzymes for electrochemistry and biocatalysis (2020), Bioelectrochemistry, 132, 107399 .
[Karppi 2020] Karppi, J.; Zhao, H.; Chong, S.L.; Koistinen, A.E.; Tenkanen, M.; Master, E. Quantitative comparison of pyranose dehydrogenase action on diverse xylooligosaccharides (2020), Front. Chem., 8, 11 .